Organism: Homo sapiens
Source: CORUM
Purification: anti tag coimmunoprecipitation
Reference: PMID 8930396

Subunits (4):
- CDK6 (cyclin dependent kinase 6): Cyclin-dependent kinase 6
- CCND3 (cyclin D3): G1/S-specific cyclin-D3
- CDKN1A (cyclin dependent kinase inhibitor 1A): Cyclin-dependent kinase inhibitor 1
- CDK4 (cyclin dependent kinase 4): Cyclin-dependent kinase 4

Complex: CyclinD3-CDK4-CDK6-p21 complex
Upon myocyte differentiation subunit composition of the CDK4/6 complex is altered. Interaction with cyclinD1 is reduced but interaction with cyclinD3 and p21 is enhanced thus inhibiting the kinase activity of CDK4/6.
Functions: G1/S transition of mitotic cell cycle; mitotic cell cycle; skeletal muscle tissue development; intracellular signal transduction
